Type: synthetic organic

Targets:
- A1 receptor [ADORA1] (antagonist; pKi 5.9-6.0; human; PMID 16219300, 10779381, 16518376)
- A2A receptor [ADORA2A] (antagonist; pKi 6.8; human; PMID 16219300, 10779381, 16518376)
- A2B receptor [ADORA2B] (antagonist; pKi 5.7-5.8; human; PMID 16219300, 10779381, 16518376)
- A3 receptor [ADORA3] (agonist, full agonist; pKi 8.0; human; PMID 10779381)
- A3 receptor [ADORA3] (antagonist; pKi 9.0-9.5; human; PMID 16219300, 10779381, 16518376)

Ligand: MRE 3008F20